Organism: Sporosarcina pasteurii (Bacillus pasteurii)

Sub-pathway: L-ectoine from L-aspartate 4-semialdehyde
Step 1 of 3: Diaminobutyrate--2-oxoglutarate transaminase, gene ectB, UniProt Q9AP34, EC 2.6.1.76
  L-2,4-diaminobutanoate + 2-oxoglutarate = L-aspartate 4-semialdehyde + L-glutamate [RHEA:11160]
  Cofactors: pyridoxal 5'-phosphate
  Function: Catalyzes reversively the conversion of L-aspartate beta-semialdehyde (ASA) to L-2,4-diaminobutyrate (DABA) by transamination with L-glutamate.
Step 2 of 3: L-2,4-diaminobutyric acid acetyltransferase, gene ectA, UniProt Q9AP35, EC 2.3.1.178
  L-2,4-diaminobutanoate + acetyl-CoA = (2S)-4-acetamido-2-aminobutanoate + CoA + H(+) [RHEA:16901]
Step 3 of 3: L-ectoine synthase, gene ectC, UniProt Q9AP33, EC 4.2.1.108
  (2S)-4-acetamido-2-aminobutanoate = L-ectoine + H2O [RHEA:17281]

Pathway: ectoine biosynthesis (amine and polyamine biosynthesis) in Sporosarcina pasteurii (Bacillus pasteurii).
